One subsystem of iECSF_1327, a genome-scale metabolic model of Escherichia coli SE15: 117 reactions and 78 genes.

- Silver [cytosol] + H+ [extracellular space] -> Silver [extracellular space] + H+ [cytosol]. Silver transport out via proton antiport, encoded by ECSF_0502 and ECSF_0503 and ECSF_0504 and ECSF_0505.
- 2 Aerobactin + FADH2 -> 2 Aerobactin minus Fe3 + FAD + 2 Fe2+ + 2 H+ in the cytosol. Aerobactin reductase, no gene assigned.
- Aerobactin minus Fe3 [cytosol] + H+ [periplasm] -> Aerobactin minus Fe3 [periplasm] + H+ [cytosol]. Aerobactin secretion (to periplasm), no gene assigned.
- Fe2+ [cytosol] + H+ [periplasm] -> Fe2+ [periplasm] + H+ [cytosol]. Iron (Fe+2) transport out via proton antiport (periplasm), encoded by ECSF_3775.
- 4 Fe2+ + 4 H+ + O2 -> 4 Iron (Fe3+) + 2 H2O in the periplasm. Ferroxidase (EC 1.16.3.1), encoded by ECSF_0136.
- ATP [cytosol] + Iron (Fe3+) [periplasm] + H2O [cytosol] -> ADP [cytosol] + Iron (Fe3+) [cytosol] + H+ [cytosol] + Phosphate [cytosol]. Iron (III) transport via ABC system (periplasm to cytoplasm) (EC 3.6.3.30), no gene assigned.
- ATP [cytosol] + Fe2+ [periplasm] + H2O [cytosol] -> ADP [cytosol] + Fe2+ [cytosol] + H+ [cytosol] + Phosphate [cytosol]. Iron (II) transport via ABC system (periplasm), encoded by ECSF_3231.
- Fe2+ [periplasm] + H+ [periplasm] -> Fe2+ [cytosol] + H+ [cytosol]. Iron (II) transport in via proton symport (periplasm), encoded by ECSF_2261.
- Fe2+ [periplasm] -> Fe2+ [cytosol]. Iron (+2) transport in via permease (no H+), encoded by ECSF_2884.
- 2 Aerobactin + Reduced FMN -> 2 Aerobactin minus Fe3 + 2 Fe2+ + FMN + 2 H+ in the cytosol. Aerobactin reductase, no gene assigned.
- 2 Aerobactin + Reduced riboflavin -> 2 Aerobactin minus Fe3 + 2 Fe2+ + 2 H+ + Riboflavin in the cytosol. Aerobactin reductase, no gene assigned.
- Aerobactin minus Fe3 + Iron (Fe3+) -> Aerobactin in the extracellular space. Aerobactin Fe-loading reaction (spontaneous), spontaneous (no gene).
- Calcium [cytosol] + H+ [periplasm] -> Calcium [periplasm] + H+ [cytosol]. Calcium (Ca+2) transport out via proton antiport (periplasm), encoded by ECSF_1193.
- Calcium [cytosol] + Sodium [periplasm] <-> Calcium [periplasm] + Sodium [cytosol]. Calcium / sodium antiporter (1:1), encoded by ECSF_3028.
- 2 Coprogen + FADH2 -> 2 Coprogen unloaded (no Fe(III)) + FAD + 2 Fe2+ + 2 H+ in the cytosol. Coprogen(Fe(III)) reductase, no gene assigned.
- Coprogen unloaded (no Fe(III)) [cytosol] + H+ [periplasm] -> Coprogen unloaded (no Fe(III)) [periplasm] + H+ [cytosol]. Coprogen unloaded secretion, no gene assigned.
- Coprogen unloaded (no Fe(III)) [periplasm] + H+ [periplasm] -> Coprogen unloaded (no Fe(III)) [extracellular space] + H+ [cytosol]. Coprogen unloaded secretion (extracellular), no gene assigned.
- Coprogen unloaded (no Fe(III)) + Iron (Fe3+) -> Coprogen in the extracellular space. Coprogen Fe-loading reaction (spontaneaous), spontaneous (no gene).
- 2 Coprogen + Reduced FMN -> 2 Coprogen unloaded (no Fe(III)) + 2 Fe2+ + FMN + 2 H+ in the cytosol. Coprogen(Fe(III)) reductase, no gene assigned.
- 2 Coprogen + Reduced riboflavin -> 2 Coprogen unloaded (no Fe(III)) + 2 Fe2+ + 2 H+ + Riboflavin in the cytosol. Coprogen(Fe(III)) reductase, no gene assigned.
- 2 Chloride [periplasm] + H+ [cytosol] -> 2 Chloride [cytosol] + H+ [periplasm]. Chloride transport out via proton antiport (2:1) (periplasm), encoded by ECSF_0172 or ECSF_1452.
- Hydrogen cyanide + Thiosulfate -> H+ + Sulfite + Thiocyanate in the periplasm. Cyanide sulfurtransferase (periplasmic) (EC 2.8.1.1), encoded by ECSF_1289.
- ATP [cytosol] + Cu+ [cytosol] + H2O [cytosol] -> ADP [cytosol] + Cu+ [periplasm] + H+ [cytosol] + Phosphate [cytosol]. Copper (Cu +1) ABC transporter (periplasm) (EC 3.6.3.54), encoded by ECSF_0447.
- 4 Cu+ + 4 H+ + O2 -> 4 Copper + 2 H2O in the periplasm. Cuprous Oxidase (Cu+1) (EC 1.16.3), encoded by ECSF_0136.
- Copper [periplasm] -> Copper [cytosol]. Copper transport in via permease (no H+), encoded by ECSF_2884.
- ATP [cytosol] + Copper [cytosol] + H2O [cytosol] -> ADP [cytosol] + Copper [periplasm] + H+ [cytosol] + Phosphate [cytosol]. Copper (Cu+2) ABC transporter (periplasm) (EC 3.6.3.4), encoded by ECSF_3288.
- ATP [cytosol] + Fe-enterobactin [periplasm] + H2O [cytosol] -> ADP [cytosol] + Fe-enterobactin [cytosol] + H+ [cytosol] + Phosphate [cytosol]. Fe-enterobactin transport via ABC system (periplasm) (EC 3.6.3.34), encoded by ECSF_0533 and ECSF_0529 and ECSF_0531 and ECSF_0530.
- FADH2 + 2 Fe-enterobactin -> 2 Enterochelin + FAD + 2 Fe2+ + 2 H+ in the cytosol. Fe-enterobactin reduction (Fe(III)-unloading), no gene assigned.
- Enterochelin + 3 H2O -> 3 2,3-dihydroxybenzoylserine + 3 H+ in the cytosol. Enterochelin Esterase (EC 3.1.1), encoded by ECSF_0525.
- Enterochelin + H2O -> 2-3-dihydroxybenzoylserine trimer in the cytosol. Enterobactin hydrolase, encoded by ECSF_0525.
- 2 Fe-enterobactin + Reduced FMN -> 2 Enterochelin + 2 Fe2+ + FMN + 2 H+ in the cytosol. Fe-enterobactin reduction (Fe(III)-unloading), no gene assigned.
- 2 Fe-enterobactin + Reduced riboflavin -> 2 Enterochelin + 2 Fe2+ + 2 H+ + Riboflavin in the cytosol. Fe-enterobactin reduction (Fe(III)-unloading), no gene assigned.
- Fe-enterobactin + 3 H2O -> 3 2,3-dihydroxybenzoylserine + Iron (Fe3+) + 3 H+ in the cytosol. Enterochelin Esterase (Fe containing), encoded by ECSF_0525.
- Enterochelin [periplasm] + H+ [periplasm] -> Enterochelin [extracellular space] + H+ [cytosol]. Enterochelin transport (secretion periplasm), encoded by ECSF_2877.
- Enterochelin + Iron (Fe3+) -> Fe-enterobactin in the extracellular space. Enterobactin Fe(III) binding (spontaneous), spontaneous (no gene).
- ATP [cytosol] + Generic ferrioxamine-Fe-III [periplasm] + H2O [cytosol] -> ADP [cytosol] + Generic ferrioxamine-Fe-III [cytosol] + H+ [cytosol] + Phosphate [cytosol]. Ferroxamine transport via ABC system (periplasm), encoded by ECSF_0170 and ECSF_0168 and ECSF_0169.
- FADH2 + 2 Generic ferrioxamine-Fe-III -> FAD + 2 Fe2+ + 2 Ferroxamine minus Fe(3) + 2 H+ in the cytosol. Ferroxamine reductase, encoded by ECSF_4301.
- Ferroxamine minus Fe(3) [cytosol] + H+ [periplasm] -> Ferroxamine minus Fe(3) [periplasm] + H+ [cytosol]. Ferroxamine (minus Fe3) secretion (to periplasm), no gene assigned.
- Ferroxamine minus Fe(3) [periplasm] + H+ [periplasm] -> Ferroxamine minus Fe(3) [extracellular space] + H+ [cytosol]. Ferroxamine (minus Fe3) secretion (to extracellular), no gene assigned.
- Iron (Fe3+) + Ferroxamine minus Fe(3) -> Generic ferrioxamine-Fe-III in the extracellular space. Ferroxamine Fe3-loading reaction (spontaneous), spontaneous (no gene).
- 2 Generic ferrioxamine-Fe-III + Reduced FMN -> 2 Fe2+ + 2 Ferroxamine minus Fe(3) + FMN + 2 H+ in the cytosol. Ferroxamine reductase, encoded by ECSF_4301.
- 2 Generic ferrioxamine-Fe-III + Reduced riboflavin -> 2 Fe2+ + 2 Ferroxamine minus Fe(3) + 2 H+ + Riboflavin in the cytosol. Ferroxamine reductase, encoded by ECSF_4301.
- Hydrogen sulfide + 2 O2 -> 2 H+ + Sulfate in the cytosol. Hydrogen sulfide oxidation, no gene assigned.
- Reduced FMN + Isethionic acid + O2 -> FMN + Glycolaldehyde + H2O + H+ + Sulfite in the cytosol. FMNH2-dependent monooxygenase (EC 1.14.14.5), encoded by ECSF_0856.
- Reduced FMN + Methanesulfonate + O2 -> Formaldehyde + FMN + H2O + H+ + Sulfite in the cytosol. FMNH2-dependent monooxygenase (methanesulfonate) (EC 1.14.14.34, 1.14.14.5), encoded by ECSF_0856.
- ATP [cytosol] + H2O [cytosol] + Mercury charged 2 [cytosol] -> ADP [cytosol] + H+ [cytosol] + Mercury charged 2 [periplasm] + Phosphate [cytosol]. Mercury (Hg+2) ABC transporter (periplasm), encoded by ECSF_3288.
- H+ [periplasm] + Mercury charged 2 [cytosol] -> H+ [cytosol] + Mercury charged 2 [periplasm]. Mercury (Hg+2) transport out via proton antiport (periplasm), encoded by ECSF_3775.
- Ethanesulfonate + Reduced FMN + O2 -> Acetaldehyde + FMN + H2O + H+ + Sulfite in the cytosol. FMNH2-dependent monooxygenase (ethanesulfonate), encoded by ECSF_0856.
- Butanesulfonate + Reduced FMN + O2 -> Butanal + FMN + H2O + H+ + Sulfite in the cytosol. FMNH2-dependent monooxygenase (butanesulfonate) (EC 1.14.14.5), encoded by ECSF_0856.
- Reduced FMN + O2 + Sulfoacetate -> FMN + Glyoxylate + H2O + H+ + Sulfite in the cytosol. FMNH2-dependent monooxygenase (sulfoacetate), encoded by ECSF_0856.
- ATP [cytosol] + Ferric 2,3-dihydroxybenzoylserine [periplasm] + H2O [cytosol] -> ADP [cytosol] + Ferric 2,3-dihydroxybenzoylserine [cytosol] + H+ [cytosol] + Phosphate [cytosol]. Ferric 2,3-dihydroxybenzoylserine transport via ABC system (periplasm), encoded by ECSF_0533 and ECSF_0529 and ECSF_0531 and ECSF_0530.
- Ferric 2,3-dihydroxybenzoylserine -> 2,3-dihydroxybenzoylserine + Iron (Fe3+) in the cytosol. Release of Fe(III) from ferric 2,3-dihydroxybenzoylserine, no gene assigned.
- ATP [cytosol] + Fe(III)hydroxamate [periplasm] + H2O [cytosol] -> ADP [cytosol] + Fe(III)hydroxamate [cytosol] + H+ [cytosol] + Phosphate [cytosol]. Ferric-dicitrate transport via ABC system (periplasm), encoded by ECSF_0170 and ECSF_0168 and ECSF_0169.
- FADH2 + 2 Fe(III)hydroxamate -> FAD + 2 Fe2+ + 2 Fe(III)hydoxamate, unloaded + 2 H+ in the cytosol. Fe(III)hydroxamate reductase, no gene assigned.
- Fe(III)hydoxamate, unloaded [cytosol] + H+ [periplasm] -> Fe(III)hydoxamate, unloaded [periplasm] + H+ [cytosol]. Fe(III)hydroxamate unloaded secretion, no gene assigned.
- Fe(III)hydoxamate, unloaded [periplasm] + H+ [periplasm] -> Fe(III)hydoxamate, unloaded [extracellular space] + H+ [cytosol]. Fe(III)hydroxamate unloaded secretion (extracellular), no gene assigned.
- Iron (Fe3+) + Fe(III)hydoxamate, unloaded -> Fe(III)hydroxamate in the extracellular space. Fe(III) hydroxamate Fe-loading reaction (spontaneaous), spontaneous (no gene).
- 2 Fe(III)hydroxamate + Reduced FMN -> 2 Fe2+ + 2 Fe(III)hydoxamate, unloaded + FMN + 2 H+ in the cytosol. Fe(III)hydroxamate reductase, no gene assigned.
- 2 Fe(III)hydroxamate + Reduced riboflavin -> 2 Fe2+ + 2 Fe(III)hydoxamate, unloaded + 2 H+ + Riboflavin in the cytosol. Fe(III)hydroxamate reductase, no gene assigned.
- 2 H+ [cytosol] + Magnesium [periplasm] <-> 2 H+ [periplasm] + Magnesium [cytosol]. Magnesium (Mg+2) transport in/out via proton antiport (periplasm), no gene assigned.
- Magnesium [periplasm] -> Magnesium [cytosol]. Magnesium (+2) transport in via diffusion, encoded by ECSF_3655.
- ATP [cytosol] + H2O [cytosol] + Magnesium [periplasm] -> ADP [cytosol] + H+ [cytosol] + Magnesium [cytosol] + Phosphate [cytosol]. Magnesium (Mg+2) ABC transporter (ubtake, periplasm) (EC 3.6.3.2), encoded by ECSF_4131.
- ATP [cytosol] + H2O [cytosol] + Molybdate [periplasm] -> ADP [cytosol] + H+ [cytosol] + Molybdate [cytosol] + Phosphate [cytosol]. Molybdate transport via ABC system (periplasm) (EC 3.6.3.29), encoded by (ECSF_0689 and ECSF_0690 and ECSF_0691) or (ECSF_2285 and ECSF_2287 and ECSF_2286 and ECSF_3777) or (ECSF_2285 and ECSF_2288 and ECSF_2287 and ECSF_2286).
- Nitrous oxide [periplasm] <-> Nitrous oxide [cytosol]. Nitrious oxide transport (diffusion), spontaneous (no gene).
- ATP [cytosol] + Ferrichrome [periplasm] + H2O [cytosol] -> ADP [cytosol] + Ferrichrome [cytosol] + H+ [cytosol] + Phosphate [cytosol]. Ferrichrome transport via ABC system (periplasm) (EC 3.6.3.34), encoded by ECSF_0170 and ECSF_0168 and ECSF_0169.
- FADH2 + 2 Ferrichrome -> FAD + 2 Fe2+ + 2 Ferrichrome minus Fe(III) + 2 H+ in the cytosol. Ferrichrome reductase, no gene assigned.
- Ferrichrome minus Fe(III) [cytosol] + H+ [periplasm] -> Ferrichrome minus Fe(III) [periplasm] + H+ [cytosol]. Ferrichrome (minus Fe) secretion (to periplasm), no gene assigned.
- Ferrichrome minus Fe(III) [periplasm] + H+ [periplasm] -> Ferrichrome minus Fe(III) [extracellular space] + H+ [cytosol]. Ferrichrome (minus Fe) secretion (to extracellular), no gene assigned.
- Iron (Fe3+) + Ferrichrome minus Fe(III) -> Ferrichrome in the extracellular space. Ferrichrome Fe(III)-loading reaction (spontaneous), spontaneous (no gene).
- 2 Ferrichrome + Reduced FMN -> 2 Fe2+ + 2 Ferrichrome minus Fe(III) + FMN + 2 H+ in the cytosol. Ferrichrome reductase, no gene assigned.
- 2 Ferrichrome + Reduced riboflavin -> 2 Fe2+ + 2 Ferrichrome minus Fe(III) + 2 H+ + Riboflavin in the cytosol. Ferrichrome reductase, no gene assigned.
- 3 H+ [periplasm] + 2 Sodium [cytosol] -> 3 H+ [cytosol] + 2 Sodium [periplasm]. Sodium proton antiporter (H:NA is 1.5) (periplasm), encoded by ECSF_1131.
- 2 H+ [periplasm] + Sodium [cytosol] -> 2 H+ [cytosol] + Sodium [periplasm]. Sodium proton antiporter (H:NA is 2) (periplasm), encoded by ECSF_0020.
- H+ [periplasm] + Sodium [cytosol] -> H+ [cytosol] + Sodium [periplasm]. Sodium transport out via proton antiport (cytoplasm to periplasm), encoded by ECSF_0767 or ECSF_1193.
- Nitric oxide [periplasm] <-> Nitric oxide [cytosol]. NO transport (diffusion), spontaneous (no gene).
- Ammonium [periplasm] <-> Ammonium [cytosol]. Ammonia reversible transport (periplasm), encoded by ECSF_0412 (can also be spontaneous).
- O2 [periplasm] <-> O2 [cytosol]. O2 transport via diffusion (periplasm), spontaneous (no gene).
- H+ [periplasm] + Phosphate [periplasm] <-> H+ [cytosol] + Phosphate [cytosol]. Phosphate reversible transport via symport (periplasm), encoded by ECSF_2818.
- ATP [cytosol] + H2O [cytosol] + Phosphate [periplasm] -> ADP [cytosol] + H+ [cytosol] + 2 Phosphate [cytosol]. Phosphate transport via ABC system (uptake, periplasm) (EC 3.6.3.27), encoded by ECSF_3574 and ECSF_3573 and ECSF_3575 and ECSF_3576.
- H+ [periplasm] + Selenite [periplasm] -> H+ [cytosol] + Selenite [cytosol]. Selenite transport via proton symport (periplasm), encoded by ECSF_2285 and ECSF_2288 and ECSF_2287 and ECSF_2286.
- 4 Reduced glutathione + 2 H+ + Selenite -> Selenodiglutathione + Oxidized glutathione + 3 H2O in the cytosol. Selenate glutathione reductase, no gene assigned.
- Selenodiglutathione + H+ + NADPH -> Glutathiolselenolate + Reduced glutathione + NADP+ in the cytosol. Selenate glutathione reductase II, no gene assigned.
- Glutathiolselenolate + NADPH -> Reduced glutathione + NADP+ + Selenide in the cytosol. Selenate glutathione reductase III, no gene assigned.
- Arsenate + 2 Reduced glutathione -> Arsenite + Oxidized glutathione + H2O in the cytosol. Arsenate reductase (EC 1.20.4.1), encoded by ECSF_3321 and ECSF_0963.
- Sulfur dioxide [periplasm] <-> Sulfur dioxide [cytosol]. SO2 transport via diffusion (periplasm), spontaneous (no gene).
- H+ [periplasm] + Sulfate [periplasm] -> H+ [cytosol] + Sulfate [cytosol]. Sulfate transport in via proton symport (periplasm to cytoplasm), encoded by ECSF_1182.
- 2 H+ [periplasm] + Selenate [periplasm] -> 2 H+ [cytosol] + Selenate [cytosol]. Selenate transport via proton symport (periplasm), encoded by ECSF_2285 and ECSF_2288 and ECSF_2287 and ECSF_2286.
- Menaquinol 8 + Selenate -> H2O + Menaquinone 8 + Selenite in the cytosol. Selenate reductase, encoded by ECSF_1446 and ECSF_1447 and ECSF_1449 and ECSF_1450.
- ATP [cytosol] + H2O [cytosol] + Sulfate [periplasm] -> ADP [cytosol] + H+ [cytosol] + Phosphate [cytosol] + Sulfate [cytosol]. Sulfate transport via ABC system (periplasm) (EC 3.6.3.25), encoded by (ECSF_2285 and ECSF_2288 and ECSF_2287 and ECSF_2286) or (ECSF_0689 and ECSF_0690 and ECSF_0691) or (ECSF_2285 and ECSF_2287 and ECSF_2286 and ECSF_3777).
- ATP [cytosol] + H2O [cytosol] + Thiosulfate [periplasm] -> ADP [cytosol] + H+ [cytosol] + Phosphate [cytosol] + Thiosulfate [cytosol]. Thiosulfate transport via ABC system (periplasm) (EC 3.6.3.25), encoded by (ECSF_2285 and ECSF_2288 and ECSF_2287 and ECSF_2286) or (ECSF_2285 and ECSF_2287 and ECSF_2286 and ECSF_3777).
- ATP [cytosol] + H2O [cytosol] + Tungstate [periplasm] -> ADP [cytosol] + H+ [cytosol] + Phosphate [cytosol] + Tungstate [cytosol]. Tungstate transport via ABC system (periplasm) (EC 3.6.3.55), encoded by ECSF_0689 and ECSF_0690 and ECSF_0691.
- Iron (Fe3+) + Salmochelin-S4 -> Salmochelin-S4-Fe-III in the extracellular space. Salmochelin S4 Fe III binding spontaneous, spontaneous (no gene).
- ATP [cytosol] + H2O [cytosol] + Salmochelin-S4-Fe-III [periplasm] -> ADP [cytosol] + H+ [cytosol] + Phosphate [cytosol] + Salmochelin-S4-Fe-III [cytosol]. Salmochelin S4 Fe III transport via ABC system periplasm, encoded by ECSF_0533 and ECSF_0529 and ECSF_0531 and ECSF_0530.
- Iron (Fe3+) + Salmochelin-S2 -> Salmochelin-S2-Fe-III in the extracellular space. Salmochelin s2 Fe III sequestration, spontaneous (no gene).
- ATP [cytosol] + H2O [cytosol] + Salmochelin-S2-Fe-III [periplasm] -> ADP [cytosol] + H+ [cytosol] + Phosphate [cytosol] + Salmochelin-S2-Fe-III [cytosol]. Salmochelin s2 Fe III transport via ABC system periplasm, encoded by ECSF_0533 and ECSF_0529 and ECSF_0531 and ECSF_0530.
- ATP [cytosol] + Cadmium [cytosol] + H2O [cytosol] -> ADP [cytosol] + Cadmium [periplasm] + H+ [cytosol] + Phosphate [cytosol]. Cadmium (Cd+2) ABC transporter (periplasm) (EC 3.6.3.46, 3.6.3.3), encoded by ECSF_3288.
- Cadmium [periplasm] -> Cadmium [cytosol]. Cadmium (+2) transport in via permease (no H+), encoded by ECSF_2884.
- Cadmium [cytosol] + H+ [periplasm] -> Cadmium [periplasm] + H+ [cytosol]. Cadmium (Cd+2) transport out via proton antiport (periplasm), encoded by ECSF_3775 or ECSF_0678.
- ATP [cytosol] + Co2+ [cytosol] + H2O [cytosol] -> ADP [cytosol] + Co2+ [periplasm] + H+ [cytosol] + Phosphate [cytosol]. Cobalt (Co+2) ABC transporter (periplasm), encoded by ECSF_3288.
- Co2+ [periplasm] -> Co2+ [cytosol]. Cobalt transport in via permease (no H+), encoded by ECSF_2884 or ECSF_3655.
- Co2+ [cytosol] + H+ [periplasm] -> Co2+ [periplasm] + H+ [cytosol]. Cobalt (Co+2) transport out via proton antiport (periplasm), encoded by ECSF_0678 or ECSF_3775.
- ATP [cytosol] + H2O [cytosol] + Potassium [periplasm] -> ADP [cytosol] + H+ [cytosol] + Potassium [cytosol] + Phosphate [cytosol]. Potassium ABC transporter (periplasm) (EC 3.6.3.10, 3.6.3.12), encoded by ECSF_0633 and ECSF_0632 and ECSF_0631.
- H+ [periplasm] + Potassium [cytosol] -> H+ [cytosol] + Potassium [periplasm]. Potassium transport out via proton antiport (periplasm), encoded by ECSF_1193 or ECSF_0767 or ECSF_3177 or ECSF_0052.
- H+ [periplasm] + Potassium [periplasm] -> H+ [cytosol] + Potassium [cytosol]. Potassium transport in via proton symport (periplasm), encoded by (ECSF_1279 and ECSF_3114 and ECSF_3706) or ECSF_1231 or ECSF_3595.
- H+ [periplasm] + Manganese [cytosol] -> H+ [cytosol] + Manganese [periplasm]. Manganese (Mn+2) transport out via proton antiport (periplasm), encoded by ECSF_3775 or ECSF_0678.
- Manganese [periplasm] -> Manganese [cytosol]. Manganese transport in via permease (no H+), encoded by ECSF_2884.
- ATP [cytosol] + H2O [cytosol] + Manganese [periplasm] -> ADP [cytosol] + H+ [cytosol] + Manganese [cytosol] + Phosphate [cytosol]. Manganese Mn2 transport via ABC system periplasm (EC 3.6.3.35), encoded by ECSF_1100 and ECSF_1099 and ECSF_1098 and ECSF_1327.
- ATP [cytosol] + H2O [cytosol] + Nickel [cytosol] -> ADP [cytosol] + H+ [cytosol] + Nickel [periplasm] + Phosphate [cytosol]. Nickle (Ni+2) ABC transporter (periplasm) (EC 3.6.3.24), encoded by ECSF_3288.
- Nickel [periplasm] -> Nickel [cytosol]. Nickel (+2) transport in via permease (no H+), encoded by ECSF_3655.
- H+ [periplasm] + Nickel [cytosol] -> H+ [cytosol] + Nickel [periplasm]. Nickle (Ni+2) transport out via proton antiport (periplasm), encoded by ECSF_3775 or ECSF_0678.
- ATP [cytosol] + H2O [cytosol] + Nickel [periplasm] -> ADP [cytosol] + H+ [cytosol] + Nickel [cytosol] + Phosphate [cytosol]. Nickel transport via ABC system (uptake, periplasm) (EC 3.6.3.24), encoded by (ECSF_3295 and ECSF_3296 and ECSF_3297 and ECSF_3298 and ECSF_3299) or ECSF_4131.
- H+ [periplasm] + Nitrite [periplasm] <-> H+ [cytosol] + Nitrite [cytosol]. Nitrite transport in via proton symport, reversible (periplasm), encoded by ECSF_3194 or ECSF_1201.
- Nitrite [cytosol] + Nitrate [periplasm] -> Nitrite [periplasm] + Nitrate [cytosol]. Nitrate transport in via nitrite antiport (periplasm), encoded by ECSF_1201.
- ATP [cytosol] + H2O [cytosol] + Zinc [cytosol] -> ADP [cytosol] + H+ [cytosol] + Phosphate [cytosol] + Zinc [periplasm]. Zinc (Zn+2) ABC transporter, efflux (periplasm) (EC 3.6.3.5), encoded by ECSF_3288.
- Zinc [periplasm] -> Zinc [cytosol]. Zinc transport in via permease (no H+), encoded by ECSF_2884.
- H+ [periplasm] + Zinc [cytosol] -> H+ [cytosol] + Zinc [periplasm]. Zinc (Zn+2) transport out via proton antiport (periplasm), encoded by ECSF_3775 or ECSF_0678.
- ATP [cytosol] + H2O [cytosol] + Zinc [periplasm] -> ADP [cytosol] + H+ [cytosol] + Phosphate [cytosol] + Zinc [cytosol]. Zinc (Zn+2) transport via ABC system (periplasm) (EC 3.6.3.5), encoded by ECSF_1715 and ECSF_1717 and ECSF_1716.

Subsystem: Inorganic Ion Transport and Metabolism